MNXR187245: reaction in the MetaNetX namespace

Reaction: Reduced flavin (MNXM728242) + O2 (MNXM735438) + omega-oxophylloquinone (MNXM819053) = Flavin (MNXM729101) + omega-carboxyphylloquinone (MNXM819054) + H2O (WATER)
Not balanced or not checked.

The same reaction in each source database:
- ModelSEED rxn47061: O2 + Reduced flavin + omega-oxophylloquinone = H2O + 2 H+ + Flavin + omega-carboxyphylloquinone
